An enzyme

## Reaction
(S)-cheilanthifoline + [reduced NADPH---hemoprotein reductase] + O2 = (S)-stylopine + [oxidized NADPH---hemoprotein reductase] + 2 H2O

## Reactions in KEGG
(S)-Cheilanthifoline + [Reduced NADPH---hemoprotein reductase] + Oxygen <=> Stylopine + [Oxidized NADPH---hemoprotein reductase] + 2 H2O (R04690)

## Substrates
(S)-cheilanthifoline; [reduced NADPH---hemoprotein reductase]; O2

## Products
(S)-stylopine; [oxidized NADPH---hemoprotein reductase]; H2O

## Pathways
Isoquinoline alkaloid biosynthesis (map00950)
Metabolic pathways (map01100)
Biosynthesis of secondary metabolites (map01110)

This enzyme is (S)-stylopine synthase.
EC 1.14.19.64
Class: Oxidoreductases > Acting on paired donors, with incorporation or reduction of molecular oxygen > With oxidation of a pair of donors resulting in the reduction of O2 to two molecules of water
Systematic name: (S)-cheilanthifoline,[reduced NADPH---hemoprotein reductase]:oxygen oxidoreductase (methylenedioxy-bridge-forming)
Also called: (S)-cheilanthifoline oxidase (methylenedioxy-bridge-forming)

## Comment
A cytochrome P-450 (heme-thiolate) protein catalysing an oxidative reaction that does not incorporate oxygen into the product. Forms the second methylenedioxy bridge of the protoberberine alkaloid stylopine from oxidative ring closure of adjacent phenolic and methoxy groups of cheilanthifoline.

## Orthologs
(S)-stylopine/(S)-canadine/(S)-nandinine synthase (CYP719A1_2_3_13, K13395)

## History
EC 1.14.19.64 created 1999 as EC 1.1.3.32, transferred 2002 to EC 1.14.21.1, transferred 2018 to EC 1.14.19.64

## References
Bauer W and Zenk MH. Two methylenedioxy bridge-forming cytochrome P-450 dependent enzymes are involved in (S)-stylopine biosynthesis. Phytochemistry 30:2953-2961 (1991)
